SARS-CoV-2 replication organelle formation
Organism: Homo sapiens. WikiPathways WP5156.
Classified as: COVID-19; infectious disease pathway; disease pathway

Components of the class III PI3K complex is speculated to promote SARS-CoV-2 replication. PI3P and DFCP1 contribute to the formation of double membrane vesicles needed for viral replication. Nsp3 protein from SARS-CoV 2 stimulates the accumulation of PI3P.

Interactions (the order is not curated; it follows the arrows of the diagram):
1. nsp3 stimulates PI3P (PMID 34788596)

Also drawn, without a connecting line: rep 1ab; rep 1ab [vesicle]; rep 1ab [endoplasmic reticulum]

Genes and proteins (8): BECN1, PIK3R4, PIK3C3, AMBRA1, ATG14, ZFYVE1, nsp3, rep

Metabolites: PI3P (ChEBI 26034)

Diagram labels: Class III PI3K complex; Double membrane vesicles for viral replication
Notes on components:
- BECN1: "Beclin-1" originally
References:
- Twu WI et al. (2021) Contribution of autophagy machinery factors to HCV and SARS-CoV-2 replication organelle formation. Cell Rep. PMID 34788596